MIBiG BGC0002514: julichrome Q6.6

Organism: Streptomyces sampsonii (NCBI taxon 42239)
Biosynthetic class: PKS
Locus: MT799798.1, positions 1-16028. Evidence linking the locus to the compound: Knock-out studies
Annotation: completeness unknown, quality questionable.

Compounds
- julichrome Q6.6: SMILES CC(C1C2=C(C(=O)CC1(C)O)C(=C3C(=C2)C=CC(=C3O)C4=C(C5=C(C6=C(C=C5C=C4)C(C(CC6=O)(C)O)C(C)OC(=O)C)O)O)O)OC(=O)C; database ids npatlas:NPA020498

Genes, in cluster order
- juiO (QNL10604.1; 281 aa, - strand): NmrA family protein. predicted role: other
- juiN (QNL10605.1; 486 aa, - strand): FAD-dependent oxidoreductase. predicted role: biosynthetic, additional; domains DAO
- juiM (QNL10606.1; 387 aa, - strand): hypothetical protein
- juiL (QNL10607.1; 333 aa, - strand): F420-dependent oxidoreductase. predicted role: biosynthetic, additional
- juiI (QNL10608.1; 408 aa, - strand): Cytochrome P450. predicted role: biosynthetic, additional; domains p450
- juiK (QNL10609.1; 234 aa, - strand): TetR family transcriptional Regulator. predicted role: regulatory
- juiJ (QNL10610.1; 487 aa, + strand): MFS transporter. predicted role: transport
- juiG (QNL10611.1; 217 aa, + strand): Response regulator. predicted role: regulatory
- juiH (QNL10612.1; 223 aa, + strand): Polyketide synthesis cyclase. predicted role: biosynthetic, additional
- juiA (QNL10613.1; 423 aa, + strand): Beta-ketoacyl synthase. predicted role: biosynthetic; domain order PKS_KS(Iterative-KS)
- juiB (QNL10614.1; 396 aa, + strand): Beta-ketoacyl synthase. predicted role: biosynthetic; domain order PKS_KS(Iterative-KS)
- juiC (QNL10615.1; 87 aa, + strand): Acyl carrier protein. predicted role: biosynthetic, additional; domain order ACP
- juiD (QNL10616.1; 261 aa, + strand): Ketoacyl reductase. predicted role: biosynthetic, additional; domain order PKS_KR
- juiE (QNL10617.1; 316 aa, + strand): Cyclase/dehydrase. predicted role: biosynthetic, additional; domain order Polyketide_cyc2 - Polyketide_cyc2
- juiF (QNL10618.1; 302 aa, + strand): Thioesterase. predicted role: biosynthetic, additional; domains PF00561, Abhydrolase_6

References: PMID 32822193, doi:10.1021/acs.orglett.0c02469